A KEGG ortholog group

Reactions catalysed:
- D-Tagaturonate <=> D-Fructuronate (R11624)

Pathways:
- Pentose and glucuronate interconversions (map00040)
- Metabolic pathways (map01100)
- Microbial metabolism in diverse environments (map01120)

Functional classification:
- Enzymes > 5. Isomerases > 5.1  Racemases and epimerases > 5.1.2  Acting on hydroxy acids and derivatives > 5.1.2.7  this ortholog

Name of this ortholog: tagaturonate epimerase
KEGG ortholog K21619
Symbol: uxaE
EC: 5.1.2.7

References:
- Rodionova IA et al. Tagaturonate-fructuronate epimerase UxaE, a novel enzyme in the hexuronate catabolic network in Thermotoga maritima. Environ Microbiol 14:2920-34 (2012) doi:10.1111/j.1462-2920.2012.02856.x
